Target: PHLDA2
Organism: Homo sapiens
Identifier: Q53GA4
Protein name: Pleckstrin homology-like domain family A member 2

Regulation collected from pathway and interaction resources:
1. Signalling regulators without a cited paper, each activates PHLDA2: AKT1, NEK8, TGFBR2 [Wang]
2. AR (Androgen receptor) regulates transcription of PHLDA2 [HTRIdb; PMID 20610535]
3. MYC (Myc proto-oncogene protein) regulates transcription of PHLDA2 [HTRIdb; PMID 18414489]

Intercellular roles and location: intracellular